Pathway figure: Signaling pathways by DJ-1: An updated overview
Paper: Modulation of signaling pathways by DJ-1: An updated overview. Margarida Neves, et al. Redox Biol. 2022 May;51:102283. PMC8928136, F2
Text mining of the figure suggests these Homo sapiens genes: BMF, ELK1, SOD1, DDC
Text mining of the figure suggests these Mus musculus genes: Bmf, ras, Elk1, Sod1, Ddc

Caption: DJ-1’s mechanisms involved in the modulation of the ERK1/2 signaling pathway. A) Schematic representation of the biomolecules, their connections, and the outcomes. (1) DJ-1 is able to bind to c-raf, promoting its self-phosphorylation at Ser338 and activating subsequent pathway components MEK1/2 []. In oxidative conditions, phosphorylation of MEK1/2 and ERK1/2 is also increased by a dual-mechanism that includes: (2) the direct action of DJ-1 on these proteins; and (3) the DJ-1 suppression of protein phosphatase 2A (PP2A) expression, a known inhibitor of MEK1/2 and ERK1/2 family kinases []. (4) Upon oxidative stress, DJ-1 can promote pro-survival ERK-dependent mitophagy []. (5) DJ-1 interacts directly with ERK1/2, enhancing its nuclear translocation. As a result, phosphorylation of downstream transcription factor Elk1 occurs, and the expression of its target protein, superoxide dismutase-1 (SOD1), is increased []. (6) DJ-1 enhances nuclear receptor-related 1 (Nurr1) transcription factor activity through activation of the ERK1/2 pathway, triggering the expression of tyrosine hydroxylase (TH), vesicular monoamine transporter 2 (VMAT2), and dopamine decarboxylase (DDC), which are involved in the synthesis and transport of dopamine [,]. (7) DJ-1-mediated activation of ERK1/2 signaling promotes miRNA-22 neuroprotective function by enhancing its expression, in turn downregulating the expression of pro-apoptotic proteins, such as bcl-2-like protein 11 (Bim), bcl2 modifying factor (BMF), forkhead box O3 (Foxo3a) and bcl2 interacting protein 3-like (BNPL3L) []. (8) Finally, ERK1/2 pathway can also be responsible for upregulating DJ-1 upon stress stimuli, generating a loop regulatory mechanism [] (Adapted from reference []). B) The influence of DJ-1 mutations and the importance of DJ-1 cysteine residues in the protein’s signaling regulation mechanisms.
